Mir340 (MGI:MGI:3619355)
Organism: Mus musculus
Type: Gene Ontology causal activity model

Annotated activities:
- Mir340 acts causally upstream of or within cellular response to leukemia inhibitory factor [PMID 20439489]